(Z)-3-indoleacetaldoxime (cpd23709) in ModelSEED biochemistry

formula C10H10N2O, charge 0, mass 174.0; SMILES O/N=C\Cc1c[nH]c2ccccc12; InChIKey ZLIGRGHTISHYNH-SDQBBNPISA-N

Synonyms: (Z)-indol-3-ylacetaldoxime; (Z)-indole-3-acetaldehyde oxime; (Z)-indole-3-acetaldoxime

MetaCyc CPD-13028

Formed in:
- NADPH + H+ + indole-3-acetonitrile oxide => H2O + NADP + (Z)-3-indoleacetaldoxime (rxn21795)
- 3-Indoleacetaldoxime <=> (Z)-3-indoleacetaldoxime (rxn22370)
Consumed in:
- (Z)-3-indoleacetaldoxime => H2O + 3-Indoleacetonitrile (rxn23702, EC 4.99.1.6)